Caption: Antineoplastic mechanisms of action of metformin. The mitochondria are the primary target of metformin. Metformin interferes with oxidative phosphorylation via interactions with respiratory complex I, resulting in reduced ATP production and metabolic stress. Metformin lowers plasma glucose levels by decreasing gluconeogenesis and glucose uptake, resulting in lower circulating insulin and IGF-1 levels. An energy compensation reaction occurring in tumor cells capable of responding to metabolic stress is shown in the left box. By activating the LKB1/AMPK pathway, metformin inhibits mTOR downstream signaling, ultimately causing downregulation of energy-consuming processes and an overall cytostatic effect. The antitumour effects of metformin are regulated by both AMPK-dependent and AMPK-independent mechanisms. If tumor cells lack ability to cope with energetic stress due to the loss of function of LKB1/AMPK or p53, they may undergo a metabolic crisis leading to death (middle box). The right box presents an assumptive mechanism of metformin's action against CSCs. Both inflammation and the glycolytic phenotype are likely to be associated with pluripotency and stemness. The activation of AMPK provides a metabolic barrier to reprogramming somatic cells into stem cells. Metformin has been demonstrated to inhibit dedifferentiation processes, tumor initiation, and malignant transformation. Anti-inflammatory effects, restoration from glycolysis, and reduced growth signals might explain the anti-CSC action of metformin.
Paper: Metformin against Cancer Stem Cells through the Modulation of Energy Metabolism: Special Considerations on Ovarian Cancer. Tae Hun Kim, et al. Biomed Res Int. 2014;2014:132702. PMC4094711, F2
Pathway figure: Antineoplastic mechanisms of action of metformin
